AK-1 compound
Mus musculus, Comparative Toxicogenomics Database, MeSH C000608812

AK-1 compound results in increased expression of mRNA:
- Nfe2l2 (PMID 32063085)

AK-1 compound results in increased expression of protein:
- Nfe2l2 (PMID 32063085)

Interactions in context:
- AK-1 compound inhibits the reaction [Carbon Tetrachloride results in increased expression of BAX protein] (PMID 32063085)
- AK-1 compound inhibits the reaction [Carbon Tetrachloride results in decreased expression of BCL2 protein] (PMID 32063085)
- AK-1 compound inhibits the reaction [Carbon Tetrachloride results in increased cleavage of CASP3 protein] (PMID 32063085)
- AK-1 compound inhibits the reaction [Carbon Tetrachloride results in decreased expression of CYP1A2 mRNA] (PMID 32063085)
- AK-1 compound promotes the reaction [Carbon Tetrachloride results in increased expression of GCLC mRNA] (PMID 32063085)
- AK-1 compound promotes the reaction [Carbon Tetrachloride results in increased expression of GCLM mRNA] (PMID 32063085)
- AK-1 compound promotes the reaction [Carbon Tetrachloride results in increased expression of HMOX1 mRNA] (PMID 32063085)
- AK-1 compound inhibits the reaction [Carbon Tetrachloride results in increased expression of IL1B mRNA] (PMID 32063085)
- AK-1 compound inhibits the reaction [Carbon Tetrachloride results in increased expression of IL1B protein] (PMID 32063085)
- AK-1 compound inhibits the reaction [Carbon Tetrachloride results in increased expression of IL6 mRNA] (PMID 32063085)
- AK-1 compound inhibits the reaction [Carbon Tetrachloride results in increased expression of IL6 protein] (PMID 32063085)
- [AK-1 compound co-treated with Carbon Tetrachloride] results in decreased phosphorylation of MAPK8 protein (PMID 32063085)
- AK-1 compound inhibits the reaction [Carbon Tetrachloride results in increased phosphorylation of MAPK8 protein] (PMID 32063085)
- [AK-1 compound co-treated with Carbon Tetrachloride] results in increased expression of NFE2L2 mRNA (PMID 32063085)
- [AK-1 compound co-treated with Carbon Tetrachloride] results in increased expression of NFE2L2 protein (PMID 32063085)
- [Carbon Tetrachloride co-treated with AK-1 compound] results in increased expression of NFE2L2 mRNA (PMID 32063085)
- [AK-1 compound co-treated with Carbon Tetrachloride] results in increased expression of NQO1 mRNA (PMID 32063085)
- AK-1 compound inhibits the reaction [Carbon Tetrachloride results in decreased expression of SOD2 mRNA] (PMID 32063085)
- AK-1 compound inhibits the reaction [Carbon Tetrachloride results in increased expression of TNF mRNA] (PMID 32063085)
- AK-1 compound inhibits the reaction [Carbon Tetrachloride results in increased expression of TNF protein] (PMID 32063085)

Effects on cell and tissue processes:
- AK-1 compound inhibits the reaction [Carbon Tetrachloride results in increased apoptotic process], in Liver (PMID 32063085)
- AK-1 compound inhibits the reaction [Carbon Tetrachloride results in increased membrane lipid catabolic process], in Liver (PMID 32063085)
- AK-1 compound inhibits the reaction [Carbon Tetrachloride results in increased membrane lipid catabolic process], in Liver, Hepatocytes (PMID 32063085)
